Protein expression mapped to the KEGG pathway
ITRAQ-based quantitative proteomic analysis of Cynops orientalis limb regeneration. Jie Tang, et al. BMC Genomics. 2017;18:750. PMC5610437, F5

Protein expression mapped to the KEGG pathway. The protein expression profiles mapped to the PI3k-Akt signaling pathway. DEPs are marked with different colors. The red color indicates up-regulated, blue color indicates down-regulated, and pink indicates no obvious change
